SRRM1 (serine/arginine repetitive matrix 1)
Signalling relations curated in SPIKE. Organism: Homo sapiens.

Member of: Spliceosomal E Complex (complex); pre-EJC complex (complex)
Upstream: ATR regulates (effect not stated) SRRM1 by phosphorylation. Stokes et al (Comb Lab) [Stokes 2007, PMID 18077418]
Interacts with: YWHAG (Y2H) [PMID 15324660, 17145710]; RNPS1 (IP) [PMID 16713569, 17353931]; NXF1 (IP) [PMID 16713569]; FUS (IP) [PMID 16713569]